Reaction: dTTP + DNA <-> Diphosphate + DNA (SABIO-RK)

Bacteriophage RB69: DNA-directed DNA polymerase (EC 2.7.7.7). Source: Base selectivity is impaired by mutants that perturb hydrogen bonding networks in the RB69 DNA polymerase active site (PMID 15736944).
  dTTP + DNA => DNA + Diphosphate; rate law Michaelis-Menten; pH 7.5, 25 °C; concentration(unknown compound) 3e-07 M, concentration(dTTP) 0 to 0.001 M, kcat/Km(dTTP) 5.4e+06 M^-1 s^-1, Km(dTTP) 5.1e-05 ± 1e-05 M, concentration(DNA) 1e-06 M, kcat 273 ± 16 s^-1
  dTTP + DNA => DNA + Diphosphate
Bacteriophage RB69: DNA-directed DNA polymerase (EC 2.7.7.7), 43 (Q38087). Source: Steady-State Kinetic Characterization of RB69 DNA Polymerase Mutants That Affect dNTP Incorporation (PMID 10387055).
  dTTP + DNA => Diphosphate + DNA
  DNA + dTTP => Diphosphate + DNA
  values for mutant D222A/D327A, pH 8.8, 30.0 °C: Km(dTTP) 2.4e-06 M, kcat(dTTP) 0.57 s^-1
  values for mutant D222A/D327A/K483A, pH 8.8, 30.0 °C: Km(dTTP) 4.2e-06 M, kcat(dTTP) 0.5 s^-1
  values for mutant D222A/D327A/Y567A, pH 8.8, 30.0 °C: Km(dTTP) 4e-06 M, kcat(dTTP) 1.3 s^-1
  values for mutant D222A/D327A/R482A, pH 8.8, 30.0 °C: Km(dTTP) 5.2e-06 M, kcat(dTTP) 0.0018 s^-1
  values for mutant D222A/D327A/K486A, pH 8.8, 30.0 °C: Km(dTTP) 5.8e-06 M, kcat(dTTP) 0.00044 s^-1
  values for mutant D222A/D327A/K560A, pH 8.8, 30.0 °C: Km(dTTP) 0.0033 M, kcat(dTTP) 2.1 s^-1
  values for mutant D222A/D327A/N564A, pH 8.8, 30.0 °C: Km(dTTP) 6.4e-05 M, kcat(dTTP) 0.42 s^-1
Escherichia coli: DNA-directed DNA polymerase (EC 2.7.7.7).
  dTTP + DNA => Diphosphate + DNA; pH 7.5, 37 °C; Vmax 1.217e-12 ± 1.667e-14 M s^-1, concentration(DNA) 1e-08 M, concentration(dTTP) 0 to 0.5 M, Vmax/Km(dTTP) 2.633e-08 s^-1, Km(dTTP) 4.61e-05 ± 5.6e-06 M, concentration(unknown compound) 0.001 mg/ml
Escherichia coli: DNA-directed DNA polymerase (EC 2.7.7.7). Source: Efficient and accurate bypass of N2-(1-carboxyethyl)-2'-deoxyguanosine by DinB DNA polymerase in vitro and in vivo (PMID 18562283).
  dTTP + DNA => DNA + Diphosphate; pH 7.5, 37 °C; concentration(unknown compound) 0.001 mg/ml, Vmax/Km(dTTP) 1.315e-08 s^-1, Vmax 7.667e-12 ± 1e-12 M s^-1, concentration(DNA) 1e-08 M, concentration(dTTP) 0 to 0.002 M, Km(dTTP) 0.000583 ± 6.8e-05 M
  dTTP + DNA => DNA + Diphosphate; pH 7.5, 37 °C; Km(dTTP) 0.00123 ± 5e-05 M, Vmax/Km(dTTP) 6.483e-09 s^-1, Vmax 8.167e-12 ± 1.333e-12 M s^-1, concentration(unknown compound) 0.001 mg/ml, concentration(DNA) 1e-08 M, concentration(dTTP) 0 to 0.001 M
Homo sapiens: DNA-directed DNA polymerase (EC 2.7.7.7).
  DNA + dTTP => DNA + Diphosphate; pH 8, 30 °C; concentration(unknown compound) 1e-09 M, Vmax 3.5e-11 ± 2e-11 M s^-1, Km(dTTP) 0.038 ± 0.021 M, concentration(DNA) 5e-08 M, Vmax/Km(dTTP) 1000 M^-1 s^-1, concentration(dTTP) 0 to 0.001 M
Homo sapiens: DNA-directed DNA polymerase (EC 2.7.7.7). Source: Structural determinants in human DNA polymerase gamma account for mitochondrial toxicity from nucleoside analogs (PMID 12742017).
  dTTP + DNA => DNA + Diphosphate; recombinant; pH 8, 37 °C; Km(dTTP) 2.6e-06 M, Kd(DNA) 2.3e-07 ± 7e-08 M, concentration(unknown compound) 2e-05 to 0.001 mg/ml, kcat 3.7 s^-1, concentration(dTTP) 1e-07 to 0.002 M, kcat/Km(dTTP) 1.4e+06 M^-1 s^-1
  dTTP + DNA => DNA + Diphosphate
  dTTP + DNA => Diphosphate + DNA
  DNA + dTTP => DNA + Diphosphate
  DNA + dTTP => Diphosphate + DNA; recombinant; pH 7.5, 37 °C; concentration(unknown compound) 0.00014 mg/ml, concentration(dTTP) 1e-09 to 0.003 M, kcat 0.04 s^-1, Km(dTTP) 3.9e-08 M
  DNA + dTTP => Diphosphate + DNA
Homo sapiens: DNA-directed DNA polymerase (EC 2.7.7.7), POLL (Q9UGP5). Source: Human DNA polymerase lambda diverged in evolution from DNA polymerase beta toward specific Mn(++) dependence: a kinetic and thermodynamic study (PMID 12809503).
  DNA + dTTP => DNA + Diphosphate; activated by Mn2+
  DNA + dTTP => Diphosphate + DNA; activated by Mn2+
  DNA + dTTP => DNA + Diphosphate; activated by Mg2+
  dTTP + DNA => Diphosphate + DNA; activated by Mg2+
  dTTP + DNA => DNA + Diphosphate; activated by Mn2+; pH 7.6, 37 °C; Km(DNA) 7.5e-08 M, Kd(Mn2+) 0.00055 M, concentration(DNA) 2e-08 to 4e-07 M, concentration(dTTP) 5e-06 M, kcat/Km(DNA) 2.8e+05 M^-1 s^-1, kcat 0.02 s^-1, concentration(Mn2+) 0.001 M
  dTTP + DNA => Diphosphate + DNA; activated by Mn2+; pH 7.6, 37 °C; Kd(Mn2+) 0.0006 M, kcat 0.016 s^-1, concentration(dTTP) 5e-07 to 8e-06 M, kcat/Km(DNA) 5000 M^-1 s^-1, concentration(Mn2+) 0.001 M, concentration(DNA) 2e-08 M, Km(dTTP) 3.2e-06 M
  dTTP + DNA => DNA + Diphosphate; activated by Mg2+
  dTTP + DNA => Diphosphate + DNA; activated by Mg2+; pH 7.6, 37 °C; Kd(Mg2+) 0.0006 M, concentration(Mg2+) 0.001 M, Km(DNA) 4.3e-08 M, kcat/Km(DNA) 9e+04 M^-1 s^-1, concentration(DNA) 2e-08 to 4e-07 M, Kd(Mg2+) 0.0022 M, kcat 0.004 s^-1, concentration(dTTP) 5e-06 M
  DNA + dTTP => DNA + Diphosphate; activated by Mg2+; pH 7.6, 37 °C; concentration(dTTP) 5e-07 to 8e-06 M, concentration(Mg2+) 0.001 M, concentration(DNA) 2e-08 M, kcat 0.006 s^-1, Kd(Mg2+) 0.0042 M, Kd(Mg2+) 0.0005 M, Km(dTTP) 4.7e-06 M, kcat/Km(DNA) 1200 M^-1 s^-1
  DNA + dTTP => Diphosphate + DNA; activated by Mg2+; rate law Competitive inhibition; pH 7.6, 37 °C; concentration(dTTP) 5e-07 to 8e-06 M, concentration(Diphosphate) 0 to 0.002 M, Ki(Diphosphate) 3.6e-05 M, concentration(Mg2+) 0.001 M
  dTTP + DNA => Diphosphate + DNA; activated by Mn2+; rate law Competitive inhibition; pH 7.6, 37 °C; concentration(Diphosphate) 0 to 0.002 M, Ki(Diphosphate) 9e-05 M, concentration(Mn2+) 0.001 M, concentration(dTTP) 5e-07 to 8e-06 M
  dTTP + DNA => DNA + Diphosphate; activated by Mn2+
  DNA + dTTP => Diphosphate + DNA; activated by PCNA, Mg2+
  DNA + dTTP => DNA + Diphosphate; activated by PCNA, Mg2+
  dTTP + DNA => Diphosphate + DNA; activated by Mn2+
  DNA + dTTP => Diphosphate + DNA; activated by PCNA, Mn2+
  dTTP + DNA => Diphosphate + DNA; activated by PCNA, Mn2+
  dTTP + DNA => DNA + Diphosphate; activated by Mg2+, PCNA
Human immunodeficiency virus: RNA-directed DNA polymerase (EC 2.7.7.49). Source: Nucleotide specificity of HIV-1 reverse transcriptases with amino acid substitutions affecting Ala-114 (PMID 15548134).
  DNA + dTTP => DNA + Diphosphate; rate law Michaelis-Menten; recombinant; pH 7, 37 °C; Km(dTTP) 3.2e-07 ± 1e-07 M, concentration(dTTP) 2.5e-05 to 0.0005 M, concentration(DNA) 3e-08 M, concentration(unknown compound) 6e-09 to 3e-08 M, kcat 0.059 ± 0.0225 s^-1, kcat/Km(dTTP) 1.847e+05 M^-1 s^-1
  dTTP + DNA => Diphosphate + DNA
  DNA + dTTP => DNA + Diphosphate
  dTTP + DNA => DNA + Diphosphate
  DNA + dTTP => DNA + Diphosphate; rate law Michaelis-Menten; recombinant; pH 7, 37 °C; concentration(unknown compound) 1.5e-09 to 8e-09 M, kcat 0.02167 ± 0.002333 s^-1, concentration(dTTP) 2e-05 to 0.0075 M, kcat/Km(dTTP) 533.3 M^-1 s^-1, Km(dTTP) 4.13e-05 ± 5.6e-06 M, concentration(DNA) 3e-08 M
  DNA + dTTP => Diphosphate + DNA
  dTTP + DNA => DNA + Diphosphate; rate law Michaelis-Menten; recombinant; pH 7, 37 °C; concentration(DNA) 3e-08 M, kcat/Km(dTTP) 9.5 M^-1 s^-1, concentration(dTTP) 2e-05 to 0.0075 M, concentration(unknown compound) 1.5e-09 to 8e-09 M, kcat 0.0025 ± 0.0006667 s^-1, Km(dTTP) 0.000266 ± 0.000107 M
  dTTP + DNA => Diphosphate + DNA; rate law Michaelis-Menten; recombinant; pH 7, 37 °C; concentration(DNA) 3e-08 M, concentration(unknown compound) 1.5e-09 to 8e-09 M, Km(dTTP) 0.000513 ± 0.00013 M, kcat 0.003167 ± 0.0006667 s^-1, kcat/Km(dTTP) 6.167 M^-1 s^-1, concentration(dTTP) 2e-05 to 0.0075 M
Human immunodeficiency virus: RNA-directed DNA polymerase (EC 2.7.7.49), gag-pol (P03366). Source: Dioxolane Guanosine 5'-Triphosphate, an Alternative Substrate Inhibitor of Wild-type and Mutant HIV-1 Reverse Transcriptase (PMID 12651859).
  dTTP + DNA => DNA + Diphosphate; rate law Michaelis-Menten; recombinant; pH 7.8, 37 °C; Km(dTTP) 4.72e-06 ± 8.3e-07 M, kcat 2.6 ± 0.4167 s^-1, kcat/Km(dTTP) 5.517e+05 M^-1 s^-1, concentration(DNA) 0.012 mg/ml
  dTTP + DNA => DNA + Diphosphate
  DNA + dTTP => DNA + Diphosphate
  DNA + dTTP => Diphosphate + DNA
  dTTP + DNA => Diphosphate + DNA
  dTTP + DNA => Diphosphate + DNA; inhibited by 3'-Azido-3'-deoxythymidine-triphosphate; rate law Inhibition; recombinant; pH 7.8, 37 °C; Ki(3'-Azido-3'-deoxythymidine-triphosphate) 3.7e-08 ± 1e-09 M, concentration(DNA) 0.012 mg/ml
  DNA + dTTP => Diphosphate + DNA; inhibited by 3'-Azido-3'-deoxythymidine-triphosphate
  dTTP + DNA => Diphosphate + DNA; inhibited by 3'-Azido-3'-deoxythymidine-triphosphate
  dTTP + DNA => DNA + Diphosphate; inhibited by 3'-Azido-3'-deoxythymidine-triphosphate
  DNA + dTTP => DNA + Diphosphate; inhibited by 3'-Azido-3'-deoxythymidine-triphosphate
Saccharomyces cerevisiae: DNA-directed DNA polymerase (EC 2.7.7.7).
  dTTP + DNA => DNA + Diphosphate; rate law Michaelis-Menten; recombinant; pH 7.5, 30 °C; concentration(dTTP) 0 to 0.002 M, Km(dTTP) 0.000125 ± 8.5e-06 M, unknown(dTTP) 0.00018
  DNA + dTTP => DNA + Diphosphate; rate law Michaelis-Menten; recombinant; pH 7.5, 30 °C; unknown(dTTP) 0.095, concentration(dTTP) 0 to 0.002 M, Km(dTTP) 6.5e-06 ± 5.5e-07 M
  dTTP + DNA => Diphosphate + DNA; rate law Michaelis-Menten; recombinant; pH 7.5, 30 °C; Km(dTTP) 2.3e-06 ± 1.7e-07 M, unknown(dTTP) 0.29, concentration(dTTP) 0 to 0.002 M
  dTTP + DNA => Diphosphate + DNA; rate law Michaelis-Menten; recombinant; pH 7.5, 30 °C; concentration(dTTP) 0 to 0.002 M, Km(dTTP) 4.9e-05 ± 3.7e-06 M, unknown(dTTP) 0.0072
  dTTP + DNA => Diphosphate + DNA; rate law Michaelis-Menten; recombinant; pH 7.5, 30 °C; concentration(dTTP) 0 to 0.002 M, Km(dTTP) 2.1e-05 ± 1.2e-06 M, unknown(dTTP) 0.021
  DNA + dTTP => DNA + Diphosphate; rate law Michaelis-Menten; recombinant; pH 7.5, 30 °C; unknown(dTTP) 4.9e-05, concentration(dTTP) 0 to 0.002 M, Km(dTTP) 0.000552 ± 9.6e-05 M
  DNA + dTTP => Diphosphate + DNA; rate law Michaelis-Menten; recombinant; pH 7.5, 30 °C; unknown(dTTP) 7e-05, concentration(dTTP) 0 to 0.002 M, Km(dTTP) 0.000428 ± 5.4e-05 M
  dTTP + DNA => DNA + Diphosphate; rate law Michaelis-Menten; recombinant; pH 7.5, 30 °C; Km(dTTP) 3.5e-07 ± 2e-08 M, concentration(dTTP) 0 to 0.002 M, unknown(dTTP) 1
  dTTP + DNA => DNA + Diphosphate; rate law Michaelis-Menten; recombinant; pH 7.5, 30 °C; concentration(dTTP) 0 to 0.002 M, Km(dTTP) 2.3e-06 ± 2.2e-07 M, unknown(dTTP) 0.26
  dTTP + DNA => DNA + Diphosphate; rate law Michaelis-Menten; recombinant; pH 7.5, 30 °C; unknown(dTTP) 0.03, Km(dTTP) 1.5e-05 ± 9e-07 M, concentration(dTTP) 0 to 0.002 M
  DNA + dTTP => DNA + Diphosphate; rate law Michaelis-Menten; recombinant; pH 7.5, 30 °C; concentration(dTTP) 0 to 0.002 M, unknown(dTTP) 0.0077, Km(dTTP) 2.6e-05 ± 2.8e-06 M
  dTTP + DNA => Diphosphate + DNA; rate law Michaelis-Menten; recombinant; pH 7.5, 30 °C; unknown(dTTP) 0.036, concentration(dTTP) 0 to 0.002 M, Km(dTTP) 6.9e-06 ± 2e-07 M
  DNA + dTTP => Diphosphate + DNA; rate law Michaelis-Menten; recombinant; pH 7.5, 30 °C; unknown(dTTP) 0.093, concentration(dTTP) 0 to 0.002 M, Km(dTTP) 2.1e-06 ± 1.4e-07 M
  DNA + dTTP => DNA + Diphosphate; rate law Michaelis-Menten; recombinant; pH 7.5, 30 °C; unknown(dTTP) 0.011, Km(dTTP) 2.88e-05 ± 4.6e-06 M, concentration(dTTP) 0 to 0.002 M
  DNA + dTTP => DNA + Diphosphate; rate law Michaelis-Menten; recombinant; pH 7.5, 30 °C; Km(dTTP) 2.3e-07 ± 1.8e-08 M, unknown(dTTP) 1, concentration(dTTP) 0 to 0.002 M